Protein Tyrosine Phosphatase Receptor Type Z in Central Nervous System Disease
Protein Tyrosine Phosphatase Receptor Type Z in Central Nervous System Disease. Kenichiro Nagai, et al. Int J Mol Sci. 2022 Apr;23(8):4414. PMC9024684, F2

Mechanisms regulating the PTPRZ signaling pathway. PTKs, such as Fyn, phosphorylate downstream signaling molecules, such as β-catenin and p190 RhoGAP, leading to increased cell growth and migration. PTPRZ dephosphorylates these molecules. The binding of ligands induces head-to-toe dimerization of PTPRZ, which results in the masking of the catalytically active D1 domain, leading to its inactivation.

Text mining of the figure suggests these Homo sapiens genes: IL34, PTN, CTNNB1, FYN
